MNXR183706: reaction in the MetaNetX namespace

Reaction: candicinolide + 2 H(+) + 2 Reduced-ferredoxins + O2 = 18-hydroxy candicinolide + 2 Oxidized-ferredoxins + H2O
Mass and charge balanced.

The same reaction in each source database:
- ModelSEED rxn40850: O2 + 2 H+ + 2 Reduced-ferredoxins + candicinolide = H2O + 2 Oxidized-ferredoxins + 18-hydroxy candicinolide
